Automatic matches of the figure's words to Homo sapiens gene names (unchecked): TSN, IGFBP3, TGFB1, CXCL16, S100A11

Caption: Role of TSN in carcinogenesis. TSN is implicated in a subset of cancer-related processes. In particular, TSN can promote tumor cell proliferation through activation of the Wnt and IGF signaling pathways. Furthermore, TSN interacts with c-Myb, sustaining breast cancer proliferation. TSN supports angiogenesis by activating NF-kB, resulting in the induction of the oncomiR-221, angiogenin and CXCL16. TSN is involved in the regulation of migration and invasion. Interaction of TSN with AEG-1, SAM68 and miR-361-5p promotes tumor metastasis. TSN is a direct target of miR-184 in the regulation of malignant glioma invasion. TSN was also reported to support epithelial–mesenchymal transition (EMT) via association with the TGFβ1 signaling pathway in breast cancer. In addition, TSN is involved in the regulation of chemoresistance in lung cancer acting through TSN-S100A11-PLA2 axis
Paper: Tudor staphylococcal nuclease: biochemistry and functions. Emilio Gutierrez-Beltran, et al. Cell Death Differ. 2016 Nov 1;23(11):1739-1748. PMC5071578, F5
Pathway figure: Role of TSN in carcinogenesis
